Organism: Thiobacillus denitrificans (strain ATCC 25259 / T1)

Member: 2-dehydro-3-deoxyphosphooctonate aldolase, gene kdsA (Tbd_0620), UniProt Q3SL44, EC 2.5.1.55
  D-arabinose 5-phosphate + phosphoenolpyruvate + H2O = 3-deoxy-alpha-D-manno-2-octulosonate-8-phosphate + phosphate [RHEA:14053]
  Location: Cytoplasm
  Evidence for the pathway: by sequence model
Member: 3-deoxy-manno-octulosonate cytidylyltransferase, gene kdsB (Tbd_1505), UniProt Q3SIR7, EC 2.7.7.38
  3-deoxy-alpha-D-manno-oct-2-ulosonate + CTP = CMP-3-deoxy-beta-D-manno-octulosonate + diphosphate [RHEA:23448]
  Location: Cytoplasm
  Evidence for the pathway: by sequence model

Pathway: lipopolysaccharide biosynthesis (bacterial outer membrane biogenesis) in Thiobacillus denitrificans (strain ATCC 25259 / T1).
